Ortholog: microRNA 206
KEGG ortholog K16973
Symbol: MIR206

[Pathways]
MicroRNAs in cancer (map05206)

[Functional classification]
KEGG Orthology (KO) > Brite Hierarchies > Protein families: signaling and cellular processes > Exosome
KEGG Orthology (KO) > Brite Hierarchies > RNA family > Non-coding RNAs
Exosome > Exosomal RNA > Exosomal RNA of ovarian cancer cells
Non-coding RNAs > Other eukaryotic RNA > Micro RNA

[Genes in model organisms]
Homo sapiens (human): MIR206
Mus musculus (house mouse): Mir206
Rattus norvegicus (rat): Mir206
Danio rerio (zebrafish): mir206-1, mir206-2

[References]
Nohata N et al. microRNA-1/133a and microRNA-206/133b clusters: dysregulation and functional roles in human cancers. Oncotarget 3:9-21 (2012) doi:10.18632/oncotarget.424
